pirlindole
organism not stated, Comparative Toxicogenomics Database, MeSH C009830

Pirlindole results in decreased activity of protein:
- MAOA (PMID 21923198)
